# TMEM156
Organism: Homo sapiens
Identifier: Q8N614
Protein name: Transmembrane protein 156

Regulation collected from pathway and interaction resources:
- AR (Androgen receptor) regulates transcription of TMEM156 [HTRIdb; PMID 20610535]
- FOXP3 (Forkhead box protein P3) regulates transcription of TMEM156 [HTRIdb; PMID 20554955]

Intercellular roles and location: transmembrane